2-indolinone, 3-(2-(5-hydroxyindol-3-yl)-5-oxo-2-pyrrolin-4-ylidene)- (cpd28321) in ModelSEED biochemistry

formula C20H13N3O3, charge 0, mass 343.0; SMILES O=C1NC(c2c[nH]c3ccc(O)cc23)=C/C1=C1\C(=O)Nc2ccccc21; InChIKey XAPNKXIRQFHCHN-QGOAFFKASA-N

Synonyms: (3E)-3-[5-(5-hydroxy-1H-indol-3-yl)-2-oxo-1,2-dihydro-3H-pyrrol-3-ylidene]-1,3-dihydro-2H-indol-2-one; 5-(5-hydroxy-3-indolyl)-3-(3-oxinodolylidene)-2-oxopyrroline; violacein

MetaCyc VIOLACEIN; ChEBI 131914

Formed in:
- O2 + H+ + violaceinate => H2O + CO2 + 2-indolinone, 3-(2-(5-hydroxyindol-3-yl)-5-oxo-2-pyrrolin-4-ylidene)- (rxn23604)
- NADH + 2 O2 + 2 H+ + protoviolaceinate => 2 H2O + NAD + CO2 + 2-indolinone, 3-(2-(5-hydroxyindol-3-yl)-5-oxo-2-pyrrolin-4-ylidene)- (rxn52829)
- NADPH + 2 O2 + 2 H+ + protoviolaceinate => 2 H2O + NADP + CO2 + 2-indolinone, 3-(2-(5-hydroxyindol-3-yl)-5-oxo-2-pyrrolin-4-ylidene)- (rxn52830)